Roles of lipid peroxidation products in cytoprotective response of cell upon exposure to laminar shear stress
Role of Oxidative Stress in Adaptive Responses in Special Reference to Atherogenesis. Noriko Noguchi. J Clin Biochem Nutr. 2008 Nov;43(3):131-138. PMC2581764, F3

Roles of lipid peroxidation products in cytoprotective response of cell upon exposure to laminar shear stress. ROS generation occurs in response to shear stress and induces lipid peroxidation. The expression of genes encoding cytoprotective proteins are induced by Nrf2/ARE signaling pathway which are activated by lipid peroxidation products.

Text mining of the figure suggests these Mus musculus genes: Nos1, hs, Maf, 106821731
